Peptidoglycan biosynthesis in Halothiobacillus neapolitanus (strain ATCC 23641 / DSM 15147 / CIP 104769 / NCIMB 8539 / c2) (Thiobacillus neapolitanus)

Class: Cell wall biogenesis

Member: Probable peptidoglycan glycosyltransferase FtsW, gene ftsW (Hneap_0449), UniProt D0KXY3, EC 2.4.99.28
  [GlcNAc-(1->4)-Mur2Ac(oyl-L-Ala-gamma-D-Glu-L-Lys-D-Ala-D-Ala)](n)-di-trans,octa-cis-undecaprenyl diphosphate + beta-D-GlcNAc-(1->4)-Mur2Ac(oyl-L-Ala-gamma-D-Glu-L-Lys-D-Ala-D-Ala)-di-trans,octa-cis-undecaprenyl diphosphate = [GlcNAc-(1->4)-Mur2Ac(oyl-L-Ala-gamma-D-Glu-L-Lys-D-Ala-D-Ala)](n+1)-di-trans,octa-cis-undecaprenyl diphosphate + di-trans,octa-cis-undecaprenyl diphosphate + H(+) [RHEA:23708]
  Location: Cell inner membrane; Multi-pass membrane protein
  Function: Peptidoglycan polymerase that is essential for cell division.
  Evidence for the pathway: by sequence model
